Pathway: 2-deoxy-D-ribose 1-phosphate degradation
Organism: Yersinia pseudotuberculosis serotype IB (strain PB1/+)

Class: Carbohydrate degradation

Sub-pathway: D-glyceraldehyde 3-phosphate and acetaldehyde from 2-deoxy-alpha-D-ribose 1-phosphate
Step 1 of 2: Phosphopentomutase, gene deoB (YPTS_0605), UniProt B2K3J0, EC 5.4.2.7
  2-deoxy-alpha-D-ribose 1-phosphate = 2-deoxy-D-ribose 5-phosphate [RHEA:27658]
  alpha-D-ribose 1-phosphate = D-ribose 5-phosphate [RHEA:18793]
  Cofactors: Mn(2+)
  Location: Cytoplasm
  Function: Isomerase that catalyzes the conversion of deoxy-ribose 1-phosphate (dRib-1-P) and ribose 1-phosphate (Rib-1-P) to deoxy-ribose 5-phosphate (dRib-5-P) and ribose 5-phosphate (Rib-5-P), respectively.
  Evidence for the pathway: by sequence model
Step 2 of 2: Deoxyribose-phosphate aldolase, gene deoC (YPTS_1451), UniProt B2K9V8, EC 4.1.2.4
  2-deoxy-D-ribose 5-phosphate = D-glyceraldehyde 3-phosphate + acetaldehyde [RHEA:12821]
  Location: Cytoplasm
  Function: Catalyzes a reversible aldol reaction between acetaldehyde and D-glyceraldehyde 3-phosphate to generate 2-deoxy-D-ribose 5-phosphate.
  Evidence for the pathway: by sequence model
